Allopurinol
Rattus norvegicus, Comparative Toxicogenomics Database, MeSH D000493

Allopurinol results in increased expression of mRNA:
- A2m, Adamtsl4, Arl4c, Birc3, Cacnb3, Casp12, Ccl20, Cd44, Ces1a, Cldn4, Col24a1, Dcaf12l1, Dcdc2a, Dclk1, Dnajb13, Dynlrb2, Fam89a, Fgb, Fn1, Hebp2, Il19, Itgb4, Lcn2, Lgals2, Lhfpl2, Mab21l3, Msc, Nfkbiz, Niban1, Nnmt, Osbpl10, Pdpn, Pkp1, Plxdc1, Prnp, Rasd1, Rhou, Rundc3a, S100a8, Schip1, Serpina3n, Spc24, Spp1, Tgfb2, Tmsb15b2, Uchl1, Upk3bl1 (PMID 37876353)
- Aldh1a1, Cd36, Sult2a6 (PMID 28138970)
- Alpl, Bglap (PMID 26968635)

Allopurinol results in decreased expression of mRNA:
- Aknad1, Akr1c1, Akr1c13, Anxa13, Azgp1, Cacng5, Cyp2c11, Cyp2d1, Cyp2d2, Cyp2d5, Dhrs7l1, Dpys, Elfn1, Gba3, Gsta1, Gucy1b2, Haao, Hlf, Hnmt, Hsd17b14, Idi2l3, Iqch, Kap, Mep1b, Nat8f1, Nat8f3, Rbp4, Rgn, Scgb1c1, Slc22a22, Slc25a48, Slc7a13, Slco1a1, Slco1a5, Slco1a6, Slco4c1, Snca, Tnfrsf11b, Ugt2b35, Ugt2b37, Zg16b (PMID 37876353)
- Enpp1 (PMID 26968635)

Allopurinol results in decreased expression of protein:
- Aqp1, Cdh2 (PMID 37876353)

Allopurinol results in increased expression of protein:
- Fn1, Vim (PMID 37876353)

Allopurinol affects the activity of protein:
- Tdo2 (PMID 7306070)
- Xdh (PMID 12115777)

Allopurinol results in decreased secretion of protein:
- Ckm (PMID 21912612)

Allopurinol results in decreased activity of protein:
- Xdh (PMID 12694877)

Interactions in context:
- Allopurinol promotes the reaction [Acetylcysteine inhibits the reaction [Streptozocin results in decreased expression of ADIPOQ mRNA]] (PMID 21912612)
- Allopurinol promotes the reaction [Acetylcysteine inhibits the reaction [Streptozocin results in decreased expression of ADIPOQ protein]] (PMID 21912612)
- Allopurinol promotes the reaction [Acetylcysteine inhibits the reaction [Streptozocin results in decreased expression of ADIPOR2 protein]] (PMID 21912612)
- Allopurinol inhibits the reaction [AGT protein results in increased abundance of Reactive Oxygen Species] (PMID 19145780)
- Allopurinol inhibits the reaction [AGT protein results in increased expression of PTGS2 protein] (PMID 17244722)
- Allopurinol inhibits the reaction [fipronil results in increased expression of BAX mRNA] (PMID 36916050)
- Allopurinol inhibits the reaction [fipronil results in decreased expression of BCL2 mRNA] (PMID 36916050)
- Allopurinol inhibits the reaction [Fructose results in increased expression of CASP1 protein] (PMID 22426011)
- Allopurinol inhibits the reaction [Fructose results in increased expression of CASP1 protein modified form] (PMID 24491314)
- Allopurinol inhibits the reaction [Glucose results in increased expression of CASP1 protein] (PMID 23647015)
- Allopurinol inhibits the reaction [Streptozocin results in increased expression of CASP1 mRNA] (PMID 23647015)
- Allopurinol inhibits the reaction [Streptozocin results in increased expression of CASP1 protein] (PMID 23647015)
- Allopurinol inhibits the reaction [fipronil results in increased expression of CASP3 mRNA] (PMID 36916050)
- Allopurinol inhibits the reaction [fipronil results in increased activity of CAT protein] (PMID 36916050)
- Allopurinol inhibits the reaction [Indomethacin results in decreased activity of CAT protein] (PMID 12566098)
- Allopurinol inhibits the reaction [sodium arsenite results in increased expression of CCL2 mRNA] (PMID 15689417)
- Allopurinol results in increased expression of and results in increased secretion of CD44 protein (PMID 37876353)
- Allopurinol inhibits the reaction [Glucose results in increased expression of FASN protein] (PMID 23647015)
- Allopurinol inhibits the reaction [Streptozocin results in increased expression of FASN mRNA] (PMID 23647015)
- Allopurinol inhibits the reaction [Streptozocin results in increased expression of FASN protein] (PMID 23647015)
- Allopurinol inhibits the reaction [Fructose results in decreased expression of GLUL protein] (PMID 24491314)
- Allopurinol inhibits the reaction [ammonium acetate results in decreased expression of GRIN2A protein] (PMID 20084674)
- Allopurinol inhibits the reaction [Indomethacin results in decreased activity of GSR protein] (PMID 12566098)
- Allopurinol inhibits the reaction [Fructose results in increased phosphorylation of IKBKB protein] (PMID 24491314)
- Allopurinol inhibits the reaction [Fructose results in increased expression of IL18 protein] (PMID 22426011)
- Allopurinol inhibits the reaction [Streptozocin results in increased expression of IL18 protein] (PMID 23647015)
- Allopurinol inhibits the reaction [Fructose results in increased expression of IL1B protein] (PMID 22426011, 24491314)
- Allopurinol inhibits the reaction [Glucose results in increased expression of IL1B protein] (PMID 23647015)
- Allopurinol inhibits the reaction [[potassium oxonate co-treated with Hypoxanthine] results in increased secretion of IL1B protein] (PMID 38052408)
- Allopurinol inhibits the reaction [Streptozocin results in increased expression of IL1B protein] (PMID 23647015)
- Allopurinol inhibits the reaction [Fructose results in increased expression of IL6 protein] (PMID 22426011)
- Allopurinol inhibits the reaction [[potassium oxonate co-treated with Hypoxanthine] results in increased secretion of IL6 protein] (PMID 38052408)
- Allopurinol inhibits the reaction [sodium arsenite results in increased expression of IL6 mRNA] (PMID 15689417)
- Allopurinol inhibits the reaction [Streptozocin results in increased expression of IL6 protein] (PMID 21912612)
- Allopurinol inhibits the reaction [Fructose results in increased expression of and results in increased phosphorylation of INS1 protein] (PMID 22426011)
- Allopurinol inhibits the reaction [Fructose results in increased expression of INS1 protein] (PMID 19605544)
- Allopurinol inhibits the reaction [Fructose results in decreased phosphorylation of INSR protein] (PMID 22426011, 24491314)
- Allopurinol inhibits the reaction [Fructose results in decreased phosphorylation of IRS1 protein] (PMID 22426011)
- Allopurinol inhibits the reaction [Fructose results in increased expression of LEP protein] (PMID 22426011)
- Allopurinol inhibits the reaction [Fructose results in increased expression of and results in increased phosphorylation of LEPR protein] (PMID 22426011)
- Allopurinol inhibits the reaction [Fructose results in decreased expression of LGALS9 mRNA] (PMID 19605544)
- Allopurinol inhibits the reaction [Fructose results in decreased expression of LGALS9 protein] (PMID 19605544)
- Allopurinol inhibits the reaction [Indomethacin results in increased activity of MPO protein] (PMID 12566098)
- Allopurinol inhibits the reaction [Oxonic Acid affects the localization of NFAT5 protein] (PMID 30651350)
- Allopurinol inhibits the reaction [Fructose results in increased phosphorylation of NFKBIA protein] (PMID 24491314)
- Allopurinol inhibits the reaction [Fructose results in increased expression of NLRP3 protein] (PMID 22426011)
- Allopurinol inhibits the reaction [Glucose results in increased expression of NLRP3 protein] (PMID 23647015)
- Allopurinol inhibits the reaction [Streptozocin results in increased expression of NLRP3 mRNA] (PMID 23647015)
- Allopurinol inhibits the reaction [Streptozocin results in increased expression of NLRP3 protein] (PMID 23647015)
- Allopurinol inhibits the reaction [Streptozocin results in decreased phosphorylation of NOS3 protein] (PMID 21912612)
- Allopurinol promotes the reaction [Acetylcysteine inhibits the reaction [Streptozocin results in decreased phosphorylation of NOS3 protein]] (PMID 21912612)
- Allopurinol inhibits the reaction [Glucose results in increased expression of NR1H3 protein] (PMID 23647015)
- Allopurinol inhibits the reaction [Streptozocin results in increased expression of NR1H3 mRNA] (PMID 23647015)
- Allopurinol inhibits the reaction [Streptozocin results in increased expression of NR1H3 protein] (PMID 23647015)
- Allopurinol inhibits the reaction [Fructose results in decreased expression of PPARA protein] (PMID 22426011)
- Allopurinol inhibits the reaction [Glucose results in decreased expression of PPARA protein] (PMID 23647015)
- Allopurinol inhibits the reaction [Streptozocin results in decreased expression of PPARA mRNA] (PMID 23647015)
- Allopurinol inhibits the reaction [Streptozocin results in decreased expression of PPARA protein] (PMID 23647015)
- Allopurinol inhibits the reaction [Fructose results in increased expression of PYCARD protein] (PMID 22426011)
- Allopurinol inhibits the reaction [Glucose results in increased expression of PYCARD protein] (PMID 23647015)
- Allopurinol inhibits the reaction [Streptozocin results in increased expression of PYCARD mRNA] (PMID 23647015)
- Allopurinol inhibits the reaction [Streptozocin results in increased expression of PYCARD protein] (PMID 23647015)
- Allopurinol inhibits the reaction [Fructose results in increased phosphorylation of RELA protein] (PMID 24491314)
- Allopurinol inhibits the reaction [Fructose results in decreased expression of SLC22A1 mRNA] (PMID 19605544)
- Allopurinol inhibits the reaction [Fructose results in decreased expression of SLC22A1 protein] (PMID 19605544)
- Allopurinol inhibits the reaction [Fructose results in increased expression of SLC22A12 mRNA] (PMID 19605544)
- Allopurinol inhibits the reaction [Fructose results in increased expression of SLC22A12 protein] (PMID 19605544)
- Allopurinol inhibits the reaction [Fructose results in decreased expression of SLC22A2 mRNA] (PMID 19605544)
- Allopurinol inhibits the reaction [Fructose results in decreased expression of SLC22A2 protein] (PMID 19605544)
- Allopurinol inhibits the reaction [Fructose results in decreased expression of SLC22A5 protein] (PMID 22426011)
- Allopurinol inhibits the reaction [Fructose results in decreased expression of SLC22A6 mRNA] (PMID 19605544)
- Allopurinol inhibits the reaction [Fructose results in decreased expression of SLC22A6 protein] (PMID 19605544)
- Allopurinol inhibits the reaction [Fructose results in increased expression of SLC2A9 mRNA SNP] (PMID 19605544)
- Allopurinol inhibits the reaction [Fructose results in increased expression of SLC2A9 protein SNP] (PMID 19605544)
- Allopurinol inhibits the reaction [Glucose results in increased expression of SREBF1 protein] (PMID 23647015)
- Allopurinol inhibits the reaction [Streptozocin results in increased expression of SREBF1 mRNA] (PMID 23647015)
- Allopurinol inhibits the reaction [Streptozocin results in increased expression of SREBF1 protein] (PMID 23647015)
- Allopurinol inhibits the reaction [Glucose results in increased expression of SREBF2 protein] (PMID 23647015)
- Allopurinol inhibits the reaction [Streptozocin results in increased expression of SREBF2 mRNA] (PMID 23647015)
- Allopurinol inhibits the reaction [Streptozocin results in increased expression of SREBF2 protein] (PMID 23647015)
- Allopurinol promotes the reaction [Acetylcysteine inhibits the reaction [Streptozocin results in decreased phosphorylation of STAT3 protein]] (PMID 21912612)
- Allopurinol inhibits the reaction [Fructose results in increased expression of TNF protein] (PMID 22426011)
- Allopurinol inhibits the reaction [Fructose results in increased expression of TXNIP protein] (PMID 24491314)
- Allopurinol inhibits the reaction [Glucose results in increased expression of TXNIP protein] (PMID 23647015)
- Allopurinol inhibits the reaction [Streptozocin results in increased expression of TXNIP mRNA] (PMID 23647015)
- Allopurinol inhibits the reaction [Streptozocin results in increased expression of TXNIP protein] (PMID 23647015)
- Allopurinol inhibits the reaction [fipronil results in increased activity of XDH protein] (PMID 36916050)
- Allopurinol inhibits the reaction [Indomethacin results in increased activity of XDH protein] (PMID 12566098)
- Allopurinol inhibits the reaction [Streptozocin affects the activity of XDH protein] (PMID 23647015)
- Allopurinol inhibits the reaction [[Streptozocin affects the activity of XDH protein] which results in increased chemical synthesis of Hydrogen Peroxide] (PMID 23647015)
- Allopurinol inhibits the reaction [XDH protein results in increased oxidation of Quinoxalines] (PMID 21939274)

Effects on cell and tissue processes:
- Allopurinol inhibits the reaction [Fructose results in decreased activation of protein kinase B activity], in Hypothalamus (PMID 24491314)
- Allopurinol inhibits the reaction [[potassium oxonate co-treated with Hypoxanthine] results in increased adenosine deaminase activity], in Liver, Blood, Serum (PMID 38052408)
- Allopurinol results in increased alkaline phosphatase activity, in Osteoblasts, Cells, Cultured (PMID 26968635)
- Allopurinol results in increased bone mineralization, in Skull, Osteoblasts, Cells, Cultured (PMID 26968635)
- Allopurinol inhibits the reaction [Fructose results in decreased carnitine biosynthetic process], in Serum (PMID 22426011)
- Allopurinol inhibits the reaction [Fructose results in decreased carnitine biosynthetic process], in Kidney (PMID 22426011)
- Allopurinol inhibits the reaction [[potassium oxonate co-treated with Hypoxanthine] results in decreased catalase activity], in Kidney (PMID 38052408)
- Allopurinol inhibits the reaction [Azathioprine results in increased cell death], in Hepatocytes, Cells, Cultured (PMID 11738103)
- [Allopurinol co-treated with Hydrogen Peroxide] results in decreased cell population proliferation, in Pancreas, Acinar Cells, Cell Line, Tumor (PMID 18204935)
- Allopurinol inhibits the reaction [Nicotine results in increased cell population proliferation], in Pancreas, Acinar Cells, Cell Line, Tumor (PMID 18204935)
- Allopurinol inhibits the reaction [Fructose results in increased cholesterol biosynthetic process], in Serum (PMID 19605544, 22426011)
- Allopurinol inhibits the reaction [fipronil results in increased DNA catabolic process, endonucleolytic], in Brain (PMID 36916050)
- Allopurinol promotes the reaction [fipronil results in increased glutathione transferase activity], in Brain (PMID 36916050)
- Allopurinol inhibits the reaction [Fructose results in decreased lipid homeostasis], in Serum (PMID 24491314)
- Allopurinol inhibits the reaction [[Fructose results in decreased lipid homeostasis] which results in increased abundance of Cholesterol], in Serum (PMID 24491314)
- Allopurinol inhibits the reaction [[Fructose results in decreased lipid homeostasis] which results in increased abundance of Fatty Acids, Nonesterified], in Serum (PMID 24491314)
- Allopurinol inhibits the reaction [[Fructose results in decreased lipid homeostasis] which results in increased abundance of Triglycerides], in Serum (PMID 24491314)
- Allopurinol inhibits the reaction [Streptozocin results in decreased lipid homeostasis], in Serum (PMID 23647015)
- Allopurinol inhibits the reaction [Streptozocin results in decreased lipid homeostasis], in Liver (PMID 23647015)
- Allopurinol inhibits the reaction [[Streptozocin results in decreased lipid homeostasis] which results in increased abundance of Cholesterol], in Liver (PMID 23647015)
- Allopurinol inhibits the reaction [[Streptozocin results in decreased lipid homeostasis] which results in increased abundance of Fatty Acids, Nonesterified], in Serum (PMID 23647015)
- Allopurinol inhibits the reaction [[Streptozocin results in decreased lipid homeostasis] which results in increased abundance of Fatty Acids, Nonesterified], in Liver (PMID 23647015)
- Allopurinol inhibits the reaction [[Streptozocin results in decreased lipid homeostasis] which results in increased abundance of Triglycerides], in Liver (PMID 23647015)
- Allopurinol inhibits the reaction [[fipronil results in increased lipid oxidation] which results in increased abundance of Malondialdehyde], in Brain (PMID 36916050)
- [Allopurinol results in decreased activity of XDH protein] inhibits the reaction [Carbon Monoxide results in increased membrane lipid catabolic process], in Brain (PMID 1447108)
- Allopurinol inhibits the reaction [[potassium oxonate co-treated with Hypoxanthine] results in increased negative regulation of glutathione biosynthetic process], in Kidney (PMID 38052408)
- Allopurinol inhibits the reaction [[potassium oxonate co-treated with Hypoxanthine] results in increased negative regulation of superoxide dismutase activity], in Kidney (PMID 38052408)
- Allopurinol inhibits the reaction [Fructose results in decreased nitric oxide biosynthetic process], in Kidney (PMID 19605544)
- Allopurinol inhibits the reaction [Fructose results in increased positive regulation of adipose tissue development], in Body Regions (PMID 24491314)
- Allopurinol inhibits the reaction [Fructose results in decreased positive regulation of ammonia assimilation cycle], in Hypothalamus (PMID 24491314)
- Allopurinol inhibits the reaction [Fructose results in decreased positive regulation of insulin receptor signaling pathway], in Hypothalamus (PMID 24491314)
- Allopurinol inhibits the reaction [[potassium oxonate co-treated with Hypoxanthine] results in increased positive regulation of lipid catabolic process], in Kidney (PMID 38052408)
- Allopurinol inhibits the reaction [Fructose promotes the reaction [Adenosine Monophosphate results in increased positive regulation of protein serine/threonine kinase activity]], in Hypothalamus (PMID 24491314)
- Allopurinol inhibits the reaction [Glucose results in increased positive regulation of reactive oxygen species biosynthetic process], in Hepatocytes, Cell Line (PMID 23647015)
- Allopurinol inhibits the reaction [Streptozocin results in increased positive regulation of sequestering of triglyceride], in Liver (PMID 23647015)
- Allopurinol inhibits the reaction [Streptozocin results in increased positive regulation of superoxide anion generation], in Liver (PMID 23647015)
- Allopurinol inhibits the reaction [Fructose results in increased prostaglandin biosynthetic process], in Kidney (PMID 19605544)
- Allopurinol inhibits the reaction [[Oxonic Acid affects protein import into nucleus] which results in increased import of NFAT5 protein] (PMID 30651350)
- Allopurinol inhibits the reaction [Oxonic Acid results in increased protein oxidation], in Liver (PMID 30651350)
- Allopurinol inhibits the reaction [fipronil results in increased superoxide dismutase activity], in Brain (PMID 36916050)
- Allopurinol inhibits the reaction [Fructose results in increased triglyceride biosynthetic process], in Serum (PMID 19605544, 22426011)
- Allopurinol inhibits the reaction [Oxonic Acid results in increased triglyceride biosynthetic process], in Liver (PMID 30651350)
- Allopurinol inhibits the reaction [Fructose results in increased urate biosynthetic process], in Serum (PMID 22426011)
- Allopurinol inhibits the reaction [Oxonic Acid results in increased urate biosynthetic process], in Plasma (PMID 30651350)
- Allopurinol inhibits the reaction [Oxonic Acid results in increased urate biosynthetic process], in Liver (PMID 30651350)
- Allopurinol inhibits the reaction [[potassium oxonate co-treated with Hypoxanthine] results in increased urate biosynthetic process], in Blood, Serum (PMID 38052408)
- Allopurinol inhibits the reaction [[potassium oxonate co-treated with Hypoxanthine] results in increased xanthine oxidase activity], in Liver, Blood, Serum (PMID 38052408)
